Triacylglycerol (18:0/18:1(9Z)/18:4(5Z,9Z,12Z,15Z)) (cpd30580) in ModelSEED biochemistry

Formed in:
- 1,2-Diacyl-sn-glycerol (1-octadecanoyl,2-(9Z)-octadecenoyl, 18:0/18:1(9Z)) + coniferonyl-coa <=> CoA + Triacylglycerol (18:0/18:1(9Z)/18:4(5Z,9Z,12Z,15Z)) (rxn34816)
Consumed in:
- H2O + Triacylglycerol (18:0/18:1(9Z)/18:4(5Z,9Z,12Z,15Z)) <=> 1,2-Diacyl-sn-glycerol (1-octadecanoyl,2-(9Z)-octadecenoyl, 18:0/18:1(9Z)) + coniferonic acid (18:4(5Z,9Z,12Z,15Z)) (rxn35110)